Paper: PMC9292538
Pathway figure: Synthesis of N‐Heterocycles via Oxidant‐Free Dehydrocyclization of Alcohols Using Heterogeneous Catalysts
